Automatic matches of the figure's words to Homo sapiens gene names (unchecked): SLTM, MET

Caption: Models of SAM1 vs. SAM2 perturbations to the methyl cycle resulting in genome stability effects. Top left panel: Known methyl cycle pathway in S. cerevisiae. Bullet points in blue at the top are known points about cells in steady state and the portions of the methyl cycle that might affect genome stability. Top right panel: Effects observed in sam2-deficient cells due to the sole functionality of SAM1. Points in blue are supported from previous data or data presented here. Red X represents the model supported here in which presence of SAM1 alone does not sufficiently generate AdoMet from methionine and ATP, leaving a decreased AdoMet pool and an increased methionine concentration, impeding the methyl cycle leading to increased genome instability. Bottom panel: Effects observed in sam1-deficient cells due to the sole functionality of SAM2. Points in blue are supported from previous data or data presented here. Two models are proposed that might explain the decreased genome instability observed. Model A (left): Red Xs represent points where lack of SAM1 impedes cellular sensing of AdoMet for AdoMet usage in downstream pathways. Decreased genome instability likely occurs due to increased AdoMet levels suppressing production of more reactive methyl donor species. Model B (right): Red arrows represent points were cycle is overactive due to lack of SAM1 to sense and control AdoMet levels. Increased AdoMet increases methyl cycle cyclization and decreased genome instability may arise from increased AdoMet suppression of alternate more reactive methyl donors, increased GSH for ROS scavenging, and/or increased dNTP that can facilitate genome repair.
Paper: Mutations in the S-Adenosylmethionine Synthetase Genes SAM1 and SAM2 Differentially Affect Genome Stability in Saccharomyces cerevisiae. Kellyn M. Hoffert, et al. Genetics. 2019 Sep;213(1):97-112. PMC6727793, Figure 5
Pathway figure: Models of SAM1 vs
